Divergent Genomic and Epigenomic Landscapes of Lung Cancer Subtypes Underscore the Selection of Different Oncogenic Pathways during Tumor Development
Divergent Genomic and Epigenomic Landscapes of Lung Cancer Subtypes Underscore the Selection of Different Oncogenic Pathways during Tumor Development. William W. Lockwood, et al. PLoS One. 2012;7(5):e37775. PMC3357406, Figure 3

Ingenuity Pathway Analysis was used to identify biologically related networks from the subtype specific genes deregulated by subtype-specific copy number alterations (see Methods). The top resultant gene networks for each subtype are displayed. a) AC network #1 of genes related to HNF4 signaling. b) SqCC network #1 displaying potential interactions between multiple histone regulating genes for both a) and b), solid lines denote direct interactions while dotted lines represent indirect interactions between the genes. Network components highlighted in red are upregulated in the corresponding subtype whereas those highlighted green are downregulated. Those not highlighted are used by the software to display relationships. Additional information about the genes and their interactions can be found at www.ingenuity.com. or within the discussion. In this diagram molecules are represented as such; corkscrews represent enzymes, y-shaped molecules are transmembrane receptors, thimble-shaped molecules are transporters, kinases are triangular, and circular molecules encompass all other gene products.

Possible Homo sapiens genes, matched automatically to the figure's text: ATP13A3, STAT4, DAPK2, SMAD2, MAPK14, MPHOSPH9, JAG2, TGFB1, ITGA10, CDC42EP3, BRIP1, IGSF8, SNX5, UMPS, PITPNB, APEH, HNF4A, LSG1, CNBP, SIAH2, SH3RF1, TNFRSF13C, PNKD, CUL3, LGALS7, SLC25A4, ECSIT, BRD4, BAG4, KPNA1, KPNA4, MSH6, BLM, ASF1B
